Pathway figure: The reconstructed result of the ammonium metabolic pathway in the strain FBKL4.010 based on the KEGG PATHWAY database
Paper: The complete genome sequence of the thermophilic bacterium Laceyella sacchari FBKL4.010 reveals the basis for tetramethylpyrazine biosynthesis in Moutai‐flavor Daqu. Dounan Li, et al. Microbiologyopen. 2019 Dec;8(12):e922. PMC6925174, AF2

Caption: The reconstructed result of the ammonium metabolic pathway in the strain FBKL4.010 based on the KEGG PATHWAY database. Red marked genes represent genes related to tetramethylpyrazine synthesis on FBKL4.010 genome. The locus tags of marked genes and the ANI value with the most similar genes were shown next to the marked genes
